EC 3.1.3.97: 3',5'-nucleoside bisphosphate phosphatase (BRENDA)

Protein in Chromobacterium violaceum: CV_1693 (Q7NXD4) [Cummings 2014a, Cummings 2014b]
Substrates and products in Chromobacterium violaceum: 2'-deoxy-adenosine 3',5'-bisphosphate + H2O -> 2'-deoxy-adenosine 5'-phosphate + phosphate [Cummings 2014a, Cummings 2014b]; 2'-deoxy-cytidine 3',5'-bisphosphate + H2O -> 2'-deoxy-cytidine 5'-phosphate + phosphate [Cummings 2014a]; 2'-deoxy-guanosine 3',5'-bisphosphate + H2O -> 2'-deoxy-guanosine 5'-phosphate + phosphate [Cummings 2014a, Cummings 2014b]; 2'-deoxy-inosine 3',5'-bisphosphate + H2O -> 2'-deoxy-inosine 5'-phosphate + phosphate [Cummings 2014a, Cummings 2014b]; 2'-deoxy-uridine 3',5'-bisphosphate + H2O -> 2'-deoxy-uridine 5'-phosphate + phosphate [Cummings 2014a, Cummings 2014b]; 5'-phosphoadenylyl-(3',5')-adenosine + H2O -> ? (lowest activity) [Cummings 2014a, Cummings 2014b]; 5'-phosphoguanylyl-(3',5')-adenosine + H2O -> ? [Cummings 2014a, Cummings 2014b]; adenosine 3',5'-bisphosphate + H2O -> adenosine 5'-phosphate + phosphate (second highest activity) [Cummings 2014a, Cummings 2014b]; cytidine 3',5'-bisphosphate + H2O -> cytidine 5'-phosphate + phosphate [Cummings 2014a]; guanosine 3',5'-bisphosphate + H2O -> guanosine 5'-phosphate + phosphate [Cummings 2014a, Cummings 2014b]; inosine 3',5'-bisphosphate + H2O -> inosine 5'-phosphate + phosphate [Cummings 2014a, Cummings 2014b]; N6-methyl adenosine 3',5'-bisphosphate + H2O -> N6-methyl adenosine 5'-phosphate + phosphate (highest activity) [Cummings 2014a, Cummings 2014b]; uridine 3',5'-bisphosphate + H2O -> uridine 5'-phosphate + phosphate [Cummings 2014a, Cummings 2014b]; 2'-deoxy-cytosine 3',5'-bisphosphate + H2O -> 2'-deoxy-cytosine 5'-phosphate + phosphate [Cummings 2014b]; cytosine 3',5'-bisphosphate + H2O -> cytosine 5'-phosphate + phosphate [Cummings 2014b]
Metals and ions in Chromobacterium violaceum: Mg2+ (5 mM used in assay conditions) [Cummings 2014a, Cummings 2014b]; Mn2+ (the enzyme has three Mn2+ ions in the active site) [Cummings 2014a, Cummings 2014b]
KM in Chromobacterium violaceum: 0.0018 mM for 5'-phosphoadenylyl-(3',5')-adenosine (at pH 7.5 and 30°C) [Cummings 2014a, Cummings 2014b]; 0.0052 mM for 2'-deoxy-guanosine 3',5'-bisphosphate (at pH 7.5 and 30°C) [Cummings 2014a, Cummings 2014b]; 0.0054 mM for N6-methyl adenosine 3',5'-bisphosphate (at pH 7.5 and 30°C) [Cummings 2014a, Cummings 2014b]; 0.0088 mM for uridine 3',5'-bisphosphate (at pH 7.5 and 30°C) [Cummings 2014a, Cummings 2014b]; 0.0093 mM for inosine 3',5'-bisphosphate (at pH 7.5 and 30°C) [Cummings 2014a, Cummings 2014b]; 0.0102 mM for 2'-deoxy-adenosine 3',5'-bisphosphate (at pH 7.5 and 30°C) [Cummings 2014a, Cummings 2014b]; 0.014 mM for cytosine 3',5'-bisphosphate (at pH 7.5 and 30°C) [Cummings 2014a, Cummings 2014b]; 0.0155 mM for adenosine 3',5'-bisphosphate (at pH 7.5 and 30°C) [Cummings 2014a, Cummings 2014b]; 0.0173 mM for guanosine 3',5'-bisphosphate (at pH 7.5 and 30°C) [Cummings 2014a, Cummings 2014b]; 0.022 mM for 2'-deoxy-inosine 3',5'-bisphosphate (at pH 7.5 and 30°C) [Cummings 2014a, Cummings 2014b]; 0.026 mM for 2'-deoxy-cytosine 3',5'-bisphosphate (at pH 7.5 and 30°C) [Cummings 2014a, Cummings 2014b]; 0.029 mM for 2'-deoxy-uridine 3',5'-bisphosphate (at pH 7.5 and 30°C) [Cummings 2014a, Cummings 2014b]
kcat in Chromobacterium violaceum: 0.05 s-1 for 5'-phosphoadenylyl-(3',5')-adenosine (at pH 7.5 and 30°C) [Cummings 2014a, Cummings 2014b]; 3.3 s-1 for inosine 3',5'-bisphosphate (at pH 7.5 and 30°C) [Cummings 2014a, Cummings 2014b]; 4.2 s-1 for 2'-deoxy-guanosine 3',5'-bisphosphate (at pH 7.5 and 30°C) [Cummings 2014a, Cummings 2014b]; 4.3 s-1 for 2'-deoxy-inosine 3',5'-bisphosphate (at pH 7.5 and 30°C) [Cummings 2014a, Cummings 2014b]; 5.2 s-1 for 2'-deoxy-uridine 3',5'-bisphosphate (at pH 7.5 and 30°C) [Cummings 2014a, Cummings 2014b]; 5.4 s-1 for uridine 3',5'-bisphosphate (at pH 7.5 and 30°C) [Cummings 2014a, Cummings 2014b]; 7.1 s-1 for 2'-deoxy-adenosine 3',5'-bisphosphate (at pH 7.5 and 30°C) [Cummings 2014a, Cummings 2014b]; 8.6 s-1 for cytosine 3',5'-bisphosphate (at pH 7.5 and 30°C) [Cummings 2014a, Cummings 2014b]; 9.4 s-1 for 2'-deoxy-cytosine 3',5'-bisphosphate (at pH 7.5 and 30°C) [Cummings 2014a, Cummings 2014b]; 11.6 s-1 for N6-methyl adenosine 3',5'-bisphosphate (at pH 7.5 and 30°C) [Cummings 2014a, Cummings 2014b]; 12.3 s-1 for guanosine 3',5'-bisphosphate (at pH 7.5 and 30°C) [Cummings 2014a, Cummings 2014b]; 22 s-1 for adenosine 3',5'-bisphosphate (at pH 7.5 and 30°C) [Cummings 2014a, Cummings 2014b]
kcat/KM in Chromobacterium violaceum: 32 mM-1 s-1 for 5'-phosphoadenylyl-(3',5')-adenosine (at pH 7.5 and 30°C) [Cummings 2014a, Cummings 2014b]; 180 mM-1 s-1 for 2'-deoxy-uridine 3',5'-bisphosphate (at pH 7.5 and 30°C) [Cummings 2014a, Cummings 2014b]; 190 mM-1 s-1 for 2'-deoxy-inosine 3',5'-bisphosphate (at pH 7.5 and 30°C) [Cummings 2014a, Cummings 2014b]; 360 mM-1 s-1 for 2'-deoxy-cytosine 3',5'-bisphosphate (at pH 7.5 and 30°C) [Cummings 2014a, Cummings 2014b]; 360 mM-1 s-1 for inosine 3',5'-bisphosphate (at pH 7.5 and 30°C) [Cummings 2014a, Cummings 2014b]; 610 mM-1 s-1 for uridine 3',5'-bisphosphate (at pH 7.5 and 30°C) [Cummings 2014a, Cummings 2014b]; 620 mM-1 s-1 for cytosine 3',5'-bisphosphate (at pH 7.5 and 30°C) [Cummings 2014a, Cummings 2014b]; 700 mM-1 s-1 for 2'-deoxy-adenosine 3',5'-bisphosphate (at pH 7.5 and 30°C) [Cummings 2014a, Cummings 2014b]; 710 mM-1 s-1 for guanosine 3',5'-bisphosphate (at pH 7.5 and 30°C) [Cummings 2014a, Cummings 2014b]; 790 mM-1 s-1 for 2'-deoxy-guanosine 3',5'-bisphosphate (at pH 7.5 and 30°C) [Cummings 2014a, Cummings 2014b]; 1400 mM-1 s-1 for adenosine 3',5'-bisphosphate (at pH 7.5 and 30°C) [Cummings 2014a, Cummings 2014b]; 2100 mM-1 s-1 for N6-methyl adenosine 3',5'-bisphosphate (at pH 7.5 and 30°C) [Cummings 2014a, Cummings 2014b]
Subunits in Chromobacterium violaceum: monomer (x-ray crystallography) [Cummings 2014a, Cummings 2014b]
Crystal structure in Chromobacterium violaceum: unliganded enzyme, sitting drop vapor diffusion method, using 25% (w/v) PEG3350, 200 mM (NH4)2SO4, and 100 mM Bis-Tris (pH 6.5). Enzyme with AMP and phosphate bound in the active site, sitting drop vapor diffusion method, using 20% (w/v) PEG 2000 MME and 100 mM Bis-Tris (pH 6.0) [Cummings 2014a, Cummings 2014b]
Names used in Chromobacterium violaceum: 3',5'-nucleotide bisphosphate phosphatase [Cummings 2014a, Cummings 2014b]; Cv1693 [Cummings 2014a, Cummings 2014b]

Protein in Chromobacterium violaceum ATCC 12472: CV_1693 (Q7NXD4) [Cummings 2014a, Cummings 2014b]
Substrates and products in Chromobacterium violaceum ATCC 12472: 2'-deoxy-adenosine 3',5'-bisphosphate + H2O -> 2'-deoxy-adenosine 5'-phosphate + phosphate [Cummings 2014b]; 2'-deoxy-cytosine 3',5'-bisphosphate + H2O -> 2'-deoxy-cytosine 5'-phosphate + phosphate [Cummings 2014b]; adenosine 3',5'-bisphosphate + H2O -> adenosine 5'-phosphate + phosphate (second highest activity) [Cummings 2014b]; guanosine 3',5'-bisphosphate + H2O -> guanosine 5'-phosphate + phosphate [Cummings 2014b]; uridine 3',5'-bisphosphate + H2O -> uridine 5'-phosphate + phosphate [Cummings 2014b]

References:
[Cummings 2014a] Cummings, J.A.; Vetting, M.; Ghodge, S.V.; Xu, C.; Hillerich, B.; Seidel, R.D.; Almo, S.C.; Raushel, F.M. Prospecting for unannotated enzymes: discovery of a 3',5'-nucleotide bisphosphate phosphatase within the amidohydrolase superfamily (2014), Biochemistry, 53, 591-600.
[Cummings 2014b] Cummings, J.; Vetting, M.; Ghodge, S.; Xu, C.; Hillerich, B.; Seidel, R.; Almo, S.; Raushel, F. Prospecting for unannotated enzymes Discovery of a 3',5'- nucleotide bisphosphate phosphatase within the amidohydrolase superfamily (2014), Biochemistry, 53, 591-600 .